Mycinamicin II (cpd11321) in ModelSEED biochemistry

formula C37H62NO13, charge 1, mass 728.0; SMILES CC[C@H]1OC(=O)/C=C/[C@H](C)[C@@H](O[C@@H]2O[C@H](C)C[C@H]([NH+](C)C)[C@H]2O)[C@@H](C)C[C@@H](C)C(=O)/C=C/[C@@H]2O[C@H]2[C@]1(O)CO[C@@H]1O[C@H](C)[C@@H](O)[C@@H](OC)[C@H]1OC; InChIKey WWIDEZOUVSJVHS-ZPQCYHEESA-O

Synonyms: Mirosamicin

KEGG C15680; MetaCyc CPD-13822

Formed in:
- H2O [inside] + ATP [inside] + Mycinamicin II [inside] => ADP [inside] + Phosphate [inside] + H+ [inside] + Mycinamicin II [outside] (rxn18764, EC 3.6.3.44)
- NADPH + O2 + H+ + Mycinamicin V => H2O + NADP + Mycinamicin II (rxn44210)